Pathway figure: Overexpression of DDIT4 and TPTEP1 are associated with metastasis and advanced stages in colorectal cancer patients: a study utilizing bioinformatics prediction and experimental validation
Paper: Overexpression of DDIT4 and TPTEP1 are associated with metastasis and advanced stages in colorectal cancer patients: a study utilizing bioinformatics prediction and experimental validation. Fahimeh Fattahi, et al. Cancer Cell Int. 2021;21:303. PMC8191213, F3
Automatic matches of the figure's words to Homo sapiens gene names (unchecked): SMNDC1, PTK2, VSNL1, GPSM2, TP53, SULF1, RUNX2, LAMC2
Automatic matches of the figure's words to Mus musculus gene names (unchecked): Smndc1, Ptk2, Vsnl1, Gpsm2, tor, Sulf1, Runx2, Lamc2

Caption: Pathway and gene ontology (GO) analysis of selected genes as key genes using the ClueGO plugin in Cytoscape. Pathway analysis, based on KEGG, Reactome, and Wikipathways (A), Common results of GO analysis (B) for 11 key genes
